Intracellular effects of estrogen are exerted through two main pathways, genomic and non-genomic
Molecular Pathways: Estrogen Pathway in Colorectal Cancer. Afsaneh Barzi, et al. Clin Cancer Res. ;19(21):10.1158/1078-0432.CCR-13-0325. PMC3836673, F1

Intracellular effects of estrogen are exerted through two main pathways, genomic and non-genomic. Interaction of the estrogen receptor and ligand with DNA, through estrogen response elements (ERE) or other transcription factors such as C-Fos/C-Jun/AP1, results in transcriptional alteration of genes and is the main genomic mechanism of estrogen in cells. The genomic effects can also be achieved from interactions of the receptor, without the ligand, through ligand independent pathways, where ERs are phosphorelayted through activated kinase pathway.The non-genomic effects are achieved through several intracellular pathways, including protein kinase C (PKC), Intracellular ca++, Cytosolic CAMP, Nitric oxide, and MAPK.Abbreviations: ER, estrogen receptor; ERE, estrogen receptor element; ERK, extracellular signal-regulated kinase; MAPK, mitogen activated protein kinase; NFkB, nuclear factor kappa-light-chaine-enhancer of activated B-cells; PI3K, phosphoinositide 3-kinase; PKC, protein kinase C; RTK, receptor tyrosine kinase; TF, transcription factor.

Candidate Homo sapiens genes, from OCR of the figure and alias matching: GRB2, SRC, SOST, TF, SP1
